Possible mechanisms through which the gut microbiota could affect the homeostatic and hedonic pathways
The Role of the Gut Microbiota in the Gut–Brain Axis in Obesity: Mechanisms and Future Implications. Jamie van Son, et al. Int J Mol Sci. 2021 Mar;22(6):2993. PMC7999163, F2

Possible mechanisms through which the gut microbiota could affect the homeostatic and hedonic pathways. The homeostatic pathway includes the processing of signals from white adipose tissue-derived leptin and GIT-produced peptides, PYY, CCK, GLP-1, and ghrelin, directly or through the VN. The hedonic pathway, which includes motivation- and reward-driven behavior through dopaminergic signaling, can be stimulated by food intake and visual and olfactory stimuli. Although the gut microbiota’s role in these pathways is still largely uncertain, several mechanisms have been hypothesized, indicated by the red dotted arrows. Altered gut microbiota composition could affect plasma leptin concentrations and sensitivity and alter the release of peptides. Additionally, microbial dysbiosis can lead to neuroinflammation, which could possibly alter both the homeostatic pathway and central dopaminergic signaling. GIT, gastrointestinal tract; ARC, arcuate nucleus; NPY, neuropeptide Y; AgRP, agouti-related protein; POMC, pro-opiomelanocortin; CART, cocaine- and amphetamine-regulated transcript; PYY, peptide YY; CCK, cholecystokinin; GLP-1, glucagon-like peptide-1.

Automatic matches of the figure's words to Homo sapiens gene names (unchecked): ARC, NPY, PC, AGRP, PYY
